triphenylphosphinesilver
Rattus norvegicus, Comparative Toxicogenomics Database, MeSH C518139

Effects on cell and tissue processes:
- [triphenylphosphinesilver binds to 4-hydroxybenzoic acid] which results in increased phosphatidylserine exposure on apoptotic cell surface, in Muscle, Smooth, Cell Line, Tumor (PMID 22552402)
- [triphenylphosphinesilver binds to Aspirin] which results in increased phosphatidylserine exposure on apoptotic cell surface, in Muscle, Smooth, Cell Line, Tumor (PMID 22552402)
- [triphenylphosphinesilver binds to Salicylic Acid] which results in increased phosphatidylserine exposure on apoptotic cell surface, in Muscle, Smooth, Cell Line, Tumor (PMID 22552402)
- [triphenylphosphinesilver binds to 4-hydroxybenzoic acid] which results in increased positive regulation of apoptotic DNA fragmentation, in Muscle, Smooth, Cell Line, Tumor (PMID 22552402)
- [triphenylphosphinesilver binds to Aspirin] which results in increased positive regulation of apoptotic DNA fragmentation, in Muscle, Smooth, Cell Line, Tumor (PMID 22552402)
- [triphenylphosphinesilver binds to Salicylic Acid] which results in increased positive regulation of apoptotic DNA fragmentation, in Muscle, Smooth, Cell Line, Tumor (PMID 22552402)
- [triphenylphosphinesilver binds to 4-hydroxybenzoic acid] which results in decreased positive regulation of cell population proliferation, in Muscle, Smooth, Cell Line, Tumor (PMID 22552402)
- [triphenylphosphinesilver binds to Aspirin] which results in decreased positive regulation of cell population proliferation, in Muscle, Smooth, Cell Line, Tumor (PMID 22552402)
- [triphenylphosphinesilver binds to Salicylic Acid] which results in decreased positive regulation of cell population proliferation, in Muscle, Smooth, Cell Line, Tumor (PMID 22552402)
